dCTP + 2 H2O = dCMP + 2 phosphate + 2 H(+)
Rhea reaction RHEA:64944

Left side:
- dCTP [dCTP(4−)]: CHEBI:61481; formula C9H12N3O13P3, charge -4; SMILES Nc1ccn([C@H]2C[C@H](O)[C@@H](COP(=O)([O-])OP(=O)([O-])OP(=O)([O-])[O-])O2)c(=O)n1
- 2 x H2O [water]: CHEBI:15377; formula H2O, charge 0; SMILES O
Right side:
- dCMP [2'-deoxycytosine 5'-monophosphate(2−)]: CHEBI:57566; formula C9H12N3O7P, charge -2; SMILES Nc1ccn([C@H]2C[C@H](O)[C@@H](COP(=O)([O-])[O-])O2)c(=O)n1
- 2 x phosphate [hydrogenphosphate]: CHEBI:43474; formula HO4P, charge -2; SMILES O=P([O-])([O-])O
- 2 x H(+) [hydron]: CHEBI:15378; formula H, charge 1; SMILES [H+]
Reaction SMILES (left to right): NC1=NC(=O)N([C@H]2C[C@H](O)[C@@H](COP(=O)([O-])OP(=O)([O-])OP(=O)([O-])[O-])O2)C=C1.[H]O[H].[H]O[H]>>NC1=NC(=O)N([C@H]2C[C@H](O)[C@@H](COP(=O)([O-])[O-])O2)C=C1.O=P([O-])([O-])O.O=P([O-])([O-])O.[H+].[H+]
Status: approved, chemically balanced.
Cross-references: MetaCyc RXN-14198
Comment: Multi-step reaction: RHEA:64948 and RHEA:64952.
Specific form of: a 2'-deoxyribonucleoside 5'-triphosphate + 2 H2O = a 2'-deoxyribonucleoside 5'-phosphate + 2 phosphate + 2 H(+) (RHEA:64912)

Literature: PMID:15576788
